# YIM1, Yim1p (Saccharomyces cerevisiae S288c)

Lipid-related gene in the LIPID MAPS Proteome Database (LMP007473). Gene ID 855183. UniProt P28625.

Synonyms: -
Disruption Phenotype: Displays sensitivity to DNA damaging agents
Disruption Phenotype: Displays sensitivity to DNA damaging agents. {ECO:0000269 PubMed:12077312}.
Similarity: Belongs to the YIM1 family
Similarity: Belongs to the YIM1 family. {ECO:0000305}.
Subcellular Location: Lipid droplet. Mitochondrion.
GO function: oxidoreductase activity (IEA); zinc ion binding (IEA)
GO process: cellular response to DNA damage stimulus (IMP)
GO component: lipid particle (IDA); mitochondrion (IEA)
Domains: Alcohol dehydrogenase GroES-like; Alcohol dehydrogenase superfamily, zinc-type; GroES (chaperonin 10)-like; NAD(P)-binding domain